Ortholog: FMN-dependent NADH-azoreductase
KEGG ortholog K01118
Symbol: acpD, azoR
EC: 1.7.1.17

## Functional classification
KEGG Orthology (KO) > Not Included in Pathway or Brite > Unclassified: metabolism > Enzymes with EC numbers
Enzymes > 1. Oxidoreductases > 1.7  Acting on other nitrogenous compounds as donors > 1.7.1  With NAD+ or NADP+ as acceptor > 1.7.1.17  FMN-dependent NADH-azoreductase

## Genes in model organisms
Escherichia coli K-12 MG1655: azoR
Bacillus subtilis subsp. subtilis 168: yocJ, yvaB
Pseudomonas aeruginosa PAO1: azoR1, azoR2, azoR3

## Cross-references
COG: COG1182

## References
Towe S et al. The MarR-type repressor MhqR (YkvE) regulates multiple dioxygenases/glyoxalases and an azoreductase which confer resistance to 2-methylhydroquinone and catechol in Bacillus subtilis. Mol Microbiol 66:40-54 (2007) doi:10.1111/j.1365-2958.2007.05891.x
Nishiya Y and Yamamoto Y. Characterization of a NADH:dichloroindophenol oxidoreductase from Bacillus subtilis. Biosci Biotechnol Biochem 71:611-4 (2007) doi:10.1271/bbb.60548
Nakanishi M et al. Putative ACP phosphodiesterase gene (acpD) encodes an azoreductase. J Biol Chem 276:46394-9 (2001) doi:10.1074/jbc.M104483200
